D-maltotetraono-1,5-lactone (cpd38383) in ModelSEED biochemistry

formula C24H40O21, charge 0; SMILES O=C1O[C@H](CO)[C@@H](O[C@H]2O[C@H](CO)[C@@H](O[C@H]3O[C@H](CO)[C@@H](O[C@H]4O[C@H](CO)[C@@H](O)[C@H](O)[C@H]4O)[C@H](O)[C@H]3O)[C@H](O)[C@H]2O)[C@H](O)[C@H]1O; InChIKey FAUZEDDJHGPBJZ-CAFMPJKLSA-N

Synonyms: alpha-D-glucopyranosyl-(1->4)-alpha-D-glucopyranosyl-(1->4)-alpha-D-glucopyranosyl-(1->4)-D-glucono-1,5-lactone

ChEBI 143185

Formed in:
- O2 + Maltotetraose => H2O2 + D-maltotetraono-1,5-lactone (rxn54707)
Consumed in:
- H2O + D-maltotetraono-1,5-lactone => H+ + D-maltotetraonate (rxn54716)